Organism: Corynebacterium diphtheriae (strain ATCC 700971 / NCTC 13129 / Biotype gravis)

Sub-pathway: UDP from UMP (UMPK route)
Step 1 of 1: Uridylate kinase, gene pyrH (DIP1506), UniProt Q6NGK6, EC 2.7.4.22
  UMP + ATP = UDP + ADP [RHEA:24400]
  Regulation: Inhibited by UTP.
  Location: Cytoplasm
  Evidence for the pathway: by sequence model

Pathway: CTP biosynthesis via de novo pathway (pyrimidine metabolism) in Corynebacterium diphtheriae (strain ATCC 700971 / NCTC 13129 / Biotype gravis).
